Diablo (MGI:MGI:1913843)
Organism: Mus musculus
Type: Gene Ontology causal activity model

Annotated activities:
- Diablo acts causally upstream of or within neuron apoptotic process [direct assay: PMID 14623868]
- Diablo acts causally upstream of or within intrinsic apoptotic signaling pathway in response to oxidative stress [direct assay: PMID 16085184]
- Diablo acts causally upstream of or within obsolete positive regulation of cysteine-type endopeptidase activity [direct assay: PMID 12011074, PMID 14623868]
Other statements:
- Diablo (located in cytoplasm (part of fibroblast; part of embryo)) [direct assay: PMID 15882989]
- Diablo (located in cytoplasm) [direct assay: PMID 16085184]
- Diablo (located in mitochondrial intermembrane space) [sequence orthology: PMID 17376863]
- Diablo (located in mitochondrion (part of brain)) [high throughput direct assay: PMID 14651853]
- Diablo (located in mitochondrion (part of fibroblast; part of embryo)) [direct assay: PMID 15882989]
- Diablo (located in mitochondrion (part of liver)) [high throughput direct assay: PMID 14651853]
- Diablo (located in mitochondrion (part of metanephros)) [high throughput direct assay: PMID 14651853]
- Diablo (located in mitochondrion) [sequence similarity: PMID 18385140]